A biosynthetic gene cluster
Organism: Sphingobium japonicum UT26S (NCBI taxon 452662)
Biosynthetic class: ribosomal, unmodified
Locus: AP010805.1, positions 68575-77087
Annotation: completeness unknown, quality questionable.

Genes, in cluster order
SJA_P1-00920 (BAI99044.1; 856 aa, + strand): TonB-dependent receptor-like protein. predicted role: transport
SJA_P1-00930 (BAI99045.1; 747 aa, + strand): putative peptidase. predicted role: biosynthetic, additional; domains Peptidase_S9
SJA_P1-00940 (BAI99046.1; 581 aa, - strand): putative asparagine synthase. predicted role: biosynthetic; domains Asn_synthase
SJA_P1-00950 (BAI99047.1; 217 aa, - strand): hypothetical protein. predicted role: biosynthetic; domains Lasso_Fused_RRE, PF13471
SJA_P1-00960 (BAI99048.1; 46 aa, - strand): hypothetical protein
SJA_P1-00970 (BAI99049.1; 205 aa, - strand): GntR-family transcriptional regulator. predicted role: regulatory
SJA_P1-00980 (BAI99050.1; 138 aa, - strand): Xre-family transcriptional regulator

References: PMID 23897438, doi:10.1002/bip.22326

This cluster makes sphingonodin II (MIBiG BGC0000577).

Compounds
sphingonodin II: C59H97N19O22, 1423.7056 Da; SMILES O=C(O)CNC(C(C)NC(C(CCCCN)NC(CNC(C(CCC(N)=O)NC(CNC(C(C)NC(C1N(C(C(C)NC(C(CC(NCC2=O)=O)NC(C(C(C)C)NC(C(C(O)C)NC(CNC(CNC(C(CO)NC(C(N2)C(CC)C)=O)=O)=O)=O)=O)=O)=O)=O)CCC1)=O)=O)=O)=O)=O)=O)=O; structure evidence: MS/MS [doi:10.1002/bip.22326]